A mathematical model
Converted automatically from a diagram. The converter did not recognize some arrows, so a reaction below may stand for an inhibition or another kind of link.

Compartments: Mitochondrial intermembrane space (size 1); comp_1 (size 1); Peroxisome (size 1); Pathway (size 1); Mitochondrial matrix  (size 1); Hepatocyte (size 1); default (size 1)

Species
- Glyoxylate [Peroxisome]: symbol species_0; initial 0; CHEBI:36655
- GRHPR: symbol species_1; in Hepatocyte; initial 0; UniProt Q9UBQ7 GRHPR. Also called D-glycerate dehydrogenase (GDH), and hydroxypyruvate reductase Abbreviated with GR or GRHPR
- Tissue deposition and CaOx kidney stones: symbol species_2; in default; initial 0
- Secondary hyperoxaluria: symbol species_3; in default; initial 0; OMIM:613616. No OMIM ID available
- L-Alanine: symbol species_4; in Peroxisome; initial 0; CHEBI:57972
- cdf7c: symbol species_5; in Peroxisome; initial 0
- LDH5 [default]: symbol species_6; initial 0; UniProt P00338 LDHA. L-lactate dehydrogenase
- C5H8NO5: symbol species_7; in Mitochondrial matrix ; initial 0; CHEBI:6331. erythro-4-hydroxy-L-glutamate(1−)
- LDH5 [default]: symbol species_8; initial 0; UniProt P00338 LDHA. L-lactate dehydrogenase
- 3-hydroxypyruvate [Hepatocyte]: symbol species_9; initial 0; CHEBI:17180
- HOGA1 [default]: symbol species_10; initial 0; UniProt Q86XE5 HOGA1. 4-hydroxy-2-oxoglutarate aldolase 1
- AGT [default]: symbol species_11; initial 0; UniProt P21549 AGXT. Serine-pyruvate transaminase Also: Alanine-glyoxylate aminotransferase
- Pyruvate [Mitochondrial matrix ]: symbol species_12; initial 0; CHEBI:15361
- D-glycerate: symbol species_13; in Hepatocyte; initial 0; CHEBI:16659
- Pyruvate [Peroxisome]: symbol species_14; initial 0; CHEBI:15361
- Hydroxyproline [default]: symbol species_15; initial 0; CHEBI:18095. trans-4-hydroxy-L-proline
- PXMP2 [default]: symbol species_16; initial 0; UniProt Q9NR77 PXMP2. Peroxisomal membrane protein 2
- Glycine: symbol species_17; in Peroxisome; initial 0; CHEBI:57305
- LDH5 [default]: symbol species_18; initial 0; UniProt P00338 LDHA. L-lactate dehydrogenase Consists of four M-subunits (found in muscle and liver), coded by LDHA gene
- Gluconeogenesis: symbol species_19; in Hepatocyte; initial 0. https://www.wikipathways.org/index.php/Pathway:WP4361
- Glycolate [Mitochondrial matrix ]: symbol species_20; initial 0; CHEBI:29805
- 1P5CDH [default]: symbol species_21; initial 0; UniProt P30038 ALDH4A1. Delta-1-pyrroline-5-carboxylate dehydrogenase, mitochondrial
- b8577: symbol species_22; in Peroxisome; initial 0
- Calcium: symbol species_23; in default; initial 0; CHEBI:22984
- Primary hyperoxaluria II: symbol species_24; in Hepatocyte; initial 0; OMIM:260000
- L-glycerate: symbol species_25; in Hepatocyte; initial 0
- AGT [default]: symbol species_26; initial 0; UniProt P21549 AGXT. Serine-pyruvate transaminase Also: Alanine-glyoxylate aminotransferase
- Oxalate [Mitochondrial matrix ]: symbol species_27; initial 0; CHEBI:30623
- PXMP2 [default]: symbol species_28; initial 0; UniProt Q9NR77 PXMP2. Peroxisomal membrane protein 2
- Hydroxyproline [Mitochondrial matrix ]: symbol species_29; initial 0; CHEBI:18095. trans-4-hydroxy-L-proline
- Glycolate [Hepatocyte]: symbol species_30; initial 0; CHEBI:29805
- GO [Peroxisome]: symbol species_31; initial 0; UniProt Q9UJM8 HAO1
- AspAT [default]: symbol species_32; initial 0; UniProt P00505 GOT2. aspartate aminotransferase
- HOGA1 [default]: symbol species_33; initial 0; UniProt Q86XE5 HOGA1. 4-hydroxy-2-oxoglutarate aldolase 1
- Primary hyperoxaluria III: symbol species_34; in Hepatocyte; initial 0; OMIM:613616
- Unknown peroxisomal
glyoxylate carrier: symbol species_35; in Peroxisome; initial 0; Reactome R-HSA-6784434. Cytosolic glyoxylate can enter the peroxisome but the carrier that mediates its entry has not been identified (Wanders et al. 2016).
- LDH5 [default]: symbol species_36; initial 0; UniProt P00338 LDHA. L-lactate dehydrogenase
- Unknown mitochondrial
HPRO carrier: symbol species_37; in Mitochondrial matrix ; initial 0; Reactome R-HSA-6784213. Id: R-HSA-8953316.2 (found on Reactome)
- Glycolate [Peroxisome]: symbol species_38; initial 0; CHEBI:29805
- DAO: symbol species_39; in default; initial 0; UniProt P14920 DAO. D-amino-acid oxidase
- HOG [Mitochondrial matrix ]: symbol species_40; initial 0; CHEBI:17742. 4-hydroxy-2-oxoglutarate
- PXMP2 [default]: symbol species_41; initial 0; UniProt Q9NR77 PXMP2. Peroxisomal membrane protein 2
- Oxalate [Peroxisome]: symbol species_42; initial 0; CHEBI:30623
- HOG [Hepatocyte]: symbol species_43; initial 0; CHEBI:17742. 4-hydroxy-2-oxoglutarate
- 3-hydroxypyruvate [Peroxisome]: symbol species_44; initial 0; CHEBI:17180
- SLC26A1: symbol species_45; in Hepatocyte; initial 0; UniProt Q9H2B4 SLC26A1
- Unknown
glyoxylate
carrier: symbol species_46; in Mitochondrial matrix ; initial 0; Reactome R-HSA-6784436
- HYPDH: symbol species_47; in Mitochondrial matrix ; initial 0; UniProt Q9UF12 PRODH2. Hydroxyproline dehydrogenase
- 1P5CDH [default]: symbol species_48; initial 0; UniProt P30038 ALDH4A1. Delta-1-pyrroline-5-carboxylate dehydrogenase, mitochondrial
- c876f: symbol species_49; in Peroxisome; initial 0
- ec65e: symbol species_50; in Mitochondrial matrix ; initial 0
- HOGA1 [default]: symbol species_51; initial 0; UniProt Q86XE5 HOGA1. 4-hydroxy-2-oxoglutarate aldolase
- C5H6NO3: symbol species_52; in Mitochondrial matrix ; initial 0; CHEBI:62612. (3R,5S)-1-pyrroline-3-hydroxy-5-carboxylate
- Blood: symbol species_53; in default; initial 0
- LDH5 [default]: symbol species_54; initial 0; UniProt P00338 LDHA. L-lactate dehydrogenase
- a23d9: symbol species_55; in Mitochondrial matrix ; initial 0
- LDH5 [default]: symbol species_56; initial 0; UniProt P00338 LDHA. L-lactate dehydrogenase
- Glyoxylate [Hepatocyte]: symbol species_57; initial 0; CHEBI:36655
- b11c6: symbol species_58; in Hepatocyte; initial 0
- Primary hyperoxaluria I: symbol species_59; in Hepatocyte; initial 0; OMIM:259900
- HOGA1 [default]: symbol species_60; initial 0; UniProt Q86XE5 HOGA1. 4-hydroxy-2-oxoglutarate aldolase 1
- GO [Hepatocyte]: symbol species_61; initial 0; UniProt Q9UJM8 HAO1. Glycolate oxidase Hydroxyacid oxidase
- HOG [Hepatocyte]: symbol species_62; initial 0; CHEBI:17742. What is happening here? 4-hydroxy-2-oxoglutarate
- LDH5 [default]: symbol species_63; initial 0; UniProt P00338 LDHA. L-lactate dehydrogenase
- cfdb2: symbol species_64; in Peroxisome; initial 0
- Oxalate [Hepatocyte]: symbol species_65; initial 0; CHEBI:30623
- LDH5 [default]: symbol species_66; initial 0; UniProt P00338 LDHA. L-lactate dehydrogenase
- Protein
Protein: symbol species_67; in Pathway; initial 0
- faa0e: symbol species_68; in Mitochondrial matrix ; initial 0
- AspAT [default]: symbol species_69; initial 0; UniProt P00505 GOT2. aspartate aminotransferase
- SPT [default]: symbol species_70; initial 0; UniProt P21549 AGXT. Serine-pyruvate transaminase Also: Alanine-glyoxylate aminotransferase
- abbd6: symbol species_71; in Hepatocyte; initial 0
- L-Serine: symbol species_72; in Peroxisome; initial 0; CHEBI:33384
- Glyoxylate [Mitochondrial matrix ]: symbol species_73; initial 0; CHEBI:36655
- Oxalate [default]: symbol species_74; initial 0; CHEBI:30623
- SPT [default]: symbol species_75; initial 0; UniProt P21549 AGXT. Serine-pyruvate transaminase Also: Alanine-glyoxylate aminotransferase
- Kidney: symbol species_76; in default; initial 0
- FAD: symbol species_77; in default; initial 0; CHEBI:16238. Flavin adenine dinucleotide

Reactions
1. af5c9 (biochemical reaction): Glycine => Glyoxylate [Peroxisome]
   catalyst: DAO
   rhea 11533
2. fe624 (biochemical reaction): Glycolate [Peroxisome] => Glyoxylate [Peroxisome] + Oxalate [Peroxisome]
   catalyst: GO [Peroxisome]
   rhea 25312
3. d8723 (biochemical reaction): 3-hydroxypyruvate [Hepatocyte] => D-glycerate + Primary hyperoxaluria II
   catalyst: GRHPR
   rhea 17907
4. d7a19 (biochemical reaction): Glyoxylate [Mitochondrial matrix ] => Oxalate [Mitochondrial matrix ]
   catalyst: abbd6
   rhea 14838
5. f2be6 (biochemical reaction): HOG [Mitochondrial matrix ] => Glyoxylate [Mitochondrial matrix ] + Pyruvate [Mitochondrial matrix ] + Primary hyperoxaluria III
   catalyst: ec65e
   rhea 18170
6. e9259 (biochemical reaction): Glyoxylate [Hepatocyte] => Glyoxylate [Peroxisome]
   catalyst: Unknown peroxisomal
glyoxylate carrier
7. cf7ee (biochemical reaction): Hydroxyproline [Mitochondrial matrix ] => C5H6NO3
   catalyst: HYPDH
   rhea 52512
8. ae961: Hydroxyproline [default] => Hydroxyproline [Mitochondrial matrix ]
   catalyst: Unknown mitochondrial
HPRO carrier
9. fbc9b (biochemical reaction): Glycolate [Hepatocyte] => Glycolate [Peroxisome]
   catalyst: b8577
10. ea0ce (biochemical reaction): SLC26A1 => Oxalate [default]
11. eefc5 (biochemical reaction): Glycolate [Mitochondrial matrix ] => Glyoxylate [Mitochondrial matrix ]
   catalyst: GO [Hepatocyte]
   rhea 25312
12. f8eb1 (biochemical reaction): Glycolate [Mitochondrial matrix ] => Glycolate [Hepatocyte]
13. c41d2: 3-hydroxypyruvate [Hepatocyte] => L-glycerate
   catalyst: b11c6
14. e8e75 (biochemical reaction): Glyoxylate [Mitochondrial matrix ] => Glyoxylate [Hepatocyte]
   catalyst: Unknown
glyoxylate
carrier
15. ef136: Oxalate [default] + Calcium => Blood
16. e2679 (catalysis): HOG [Mitochondrial matrix ] => HOG [Hepatocyte] (species_43)
17. c7960 (biochemical reaction): Oxalate [Hepatocyte] => SLC26A1
18. aa375: HOG [Hepatocyte] (species_62) => GRHPR
   PMID 28271480
19. ef2f5 (biochemical reaction): Blood => Kidney
20. fd795 (biochemical reaction): Oxalate [Hepatocyte] => Oxalate [Peroxisome]
21. id33132 (biochemical reaction): C5H8NO5 => HOG [Mitochondrial matrix ]
   catalyst: a23d9
   rhea 21826
22. bfda5 (biochemical reaction): Glyoxylate [Hepatocyte] => Glycolate [Hepatocyte] + Primary hyperoxaluria II
   catalyst: GRHPR
   rhea 10994
23. df5fe (catalysis): D-glycerate => Gluconeogenesis
24. id33131 (biochemical reaction): C5H6NO3 => C5H8NO5
   catalyst: faa0e
   rhea 24943
25. c0431 (biochemical reaction): Glyoxylate [Peroxisome] + L-Alanine => Pyruvate [Peroxisome] + Glycine + Primary hyperoxaluria I
   catalyst: c876f
   rhea 24249
26. e5306 (catalysis): Secondary hyperoxaluria => Oxalate [default]
27. e4985 (biochemical reaction): Glyoxylate [Hepatocyte] => Oxalate [Hepatocyte]
   catalyst: abbd6
   rhea 14837
28. e7e32 (biochemical reaction): Glycolate [Hepatocyte] => Glyoxylate [Hepatocyte]
   catalyst: GO [Hepatocyte]
   rhea 25312
29. e98a7 (biochemical reaction): Pyruvate [Peroxisome] + L-Serine => 3-hydroxypyruvate [Peroxisome] + L-Alanine
   catalyst: cdf7c
   rhea 22853
30. fbc58 (biochemical reaction): Oxalate [Mitochondrial matrix ] => Oxalate [Hepatocyte]
31. ad58d (biochemical reaction): Kidney => Tissue deposition and CaOx kidney stones
32. b6598 (biochemical reaction): 3-hydroxypyruvate [Peroxisome] => 3-hydroxypyruvate [Hepatocyte]

This is WP5166 (SBML model, repository BiGCAT-UM/imd-pathway-curation).



The glyoxylate metabolism in hepatocytes is affected by primary hyperoxaluria (PH) types 1-3, leading to glyoxylate accumulation and hence, increased oxalate production, which is transported out of the hepatocytes by SLC26a1 transporters on the basolateral membrane into the blood and consequently, the kidneys, where it causes the occurrence of CaOx (calcium + oxalate) crystal deposition and hence, kidney stones. PH1 is caused due to a mutation of the AGT (glyoxylate aminotransferase) trimer, responsible for the conversion of glyoxylate into pyruvate in the peroxisome. PH2 is caused by mutations of glyoxylate reductase (GR), that converts 3-hydroxypyruvate into D-glycerate in the cytosol. It also catalyses the conversion of glyoxylate into glycolate. PH3 is linked to mutations on the HOGA1 gene, yielding the tetramer 4‐hydroxy‐2‐oxoglutarate aldolase, which acts in the mitochondrion to convert 4-hydroxy-2-oxoglutarate to glyoxylate. Secondary hyperoxaluria is caused by (1) increased absorption of dietary oxalate through the GI tract or (2) increased consumption of dietary oxalate. There is an abundance of knowledge gaps in this pathway, specifically regarding the peroxisomal and mitochondrial transporters for several metabolites. This pathway is based on Physicians Guide to the Diagnosis, Treatment, and Follow-up of Inherited Metabolic Diseases by Nenad Blau Chapter 28 (Hyperoxalurias) (ISBN 3642403360).
[ARROW:e6b4c] Invalid interaction type "ARROW" as an output from reaction. [ARROW:cbd64] Invalid interaction type "ARROW" as an output from reaction. [ARROW:de956] Invalid interaction type "ARROW" as an output from reaction. [ARROW:d28fd] Invalid interaction type "ARROW" as an output from reaction. [Label:b8675] Label cannot be part of reaction. Tranforming to Unknown [Label:b7761] Label cannot be part of reaction. Tranforming to Unknown [Label:f625c] Label cannot be part of reaction. Tranforming to Unknown [Label:eb383] Label cannot be part of reaction. Tranforming to Unknown [Label:fa818] Label cannot be part of reaction. Tranforming to Unknown [Label:b66bd] Label cannot be part of reaction. Tranforming to Unknown [Label:ea841] Label cannot be part of reaction. Tranforming to Unknown [Label:f0675] Label cannot be part of reaction. Tranforming to Unknown [UnknownPositiveInfluenceReaction:ae961] Reaction should contain only one reactant and one product. [UnknownPositiveInfluenceReaction:c41d2] Reaction should contain only one reactant and one product. [UnknownPositiveInfluenceReaction:ef136] Reaction should contain only one reactant and one product. [Complex:c58bd] Empty element is invalid [Complex:cf7b9] Empty element is invalid [Complex:a8529] Empty element is invalid [Complex:e3230] Empty element is invalid [Complex:c2817] Empty element is invalid